MOB1A: pathway-derived functional interactions
Reactome functional interaction network. Organism: Homo sapiens.

- MOB1A acts on [catalysis] WWTR1, YAP1.
- MOB1A is acted on by [activation] AMOT, AMOTL1, AMOTL2.
- MOB1A is acted on by [catalysis] SAV1, STK3, STK4.
- MOB1A is functionally linked, without direction, to [same complex, shared input] LATS1, LATS2.